13-Desoxypaxilline (cpd31172) in ModelSEED biochemistry

formula C27H33NO3, charge 0, mass 419.246; SMILES CC(C)(O)[C@H]1O[C@H]2CC[C@@]3(C)[C@@H](CC[C@H]4Cc5c([nH]c6ccccc56)[C@@]43C)C2=CC1=O; InChIKey GYSZYWSJZCKCBD-LXGUAGHKSA-N

Synonyms: 13-Deoxypaxilline

KEGG C20531; MetaCyc CPD-16743

Formed in:
- NADPH + O2 + H+ + beta-PC-M6 => 2 H2O + NADP + 13-Desoxypaxilline (rxn40179)
- O2 + Reduced flavin + beta-PC-M6 <=> 2 H2O + H+ + Flavin + 13-Desoxypaxilline (rxn42602)
Consumed in:
- NADPH + O2 + H+ + 13-Desoxypaxilline => H2O + NADP + Paxilline (rxn40180)
- NADPH + O2 + H+ + 13-Desoxypaxilline => 2 H2O + NADP + Paspalicine (rxn40182)
- O2 + Reduced flavin + 13-Desoxypaxilline <=> H2O + H+ + Paxilline + Flavin (rxn45398)
- O2 + Reduced flavin + 13-Desoxypaxilline <=> 2 H2O + H+ + Flavin + Paspalicine (rxn48289)